Smad9: innate immunity interactions
Curated in InnateDB. Organism: Mus musculus.

- Smad9 physically interacts with Stat3 (physical interaction; Smad9 dna). chromatin immunoprecipitation assays, fibroblast, embryonic fibroblast cell line, PMID 18065416